Aztreonam Action Pathway (SMP0175269, PW176960)

Organism: Escherichia coli
Category: Metabolite Pathway / Drug Action

Summary
Aztreonam is a 1-β methyl-carbapenem that is structurally related to beta-lactam antibiotics.5 It was first authorized for use in the US in November 2001 and in Europe in April 2002. Shown to be effective against a wide range of Gram-positive and Gram-negative aerobic and anaerobic bacteria, ertapenem is used to treat various bacterial infections. Aztreonam exhibits a bactericidal mode of action. It works by binding to and inhibiting bacterial penicillin-binding proteins (PBPs).5 In Escherichia coli, it has a strong affinity toward PBPs 1a, 1b, 2, 3, 4 and 5 with preferential binding to PBPs 2 and 3.5 Upon binding to PBPs, ertapenem inhibits bacterial cell wall synthesis by interfering with the lengthening and strengthening of the peptidoglycan portion of the cell wall, thereby inhibiting cell wall synthesis.

Proteins
Penicillin-binding protein 1A (mrcA, P02918)

Compounds and other labels in the diagram
D-Alanine; D-Aspartic acid; Ertapenem; Penicillin; Peptide

References
PMID 29126136, PMID 32119447, PMID 3882429, PMID 9278503, PMID 16738553